# DEOXYHYPUSINE EUKARYOTIC INITIATION ELONGATION FACTOR 5A (Eukaryotic translation initiation factor 5A-1, EIF5A, UniProt P63241)

Organism: Homo sapiens

## Reactions it takes part in
eukaryotic initiation elongation factor 5A => DEOXYHYPUSINE EUKARYOTIC INITIATION ELONGATION FACTOR 5A; catalysed by DHPS

## Function
mRNA-binding protein involved in translation elongation. Has an important function at the level of mRNA turnover, probably acting downstream of decapping. Involved in actin dynamics and cell cycle progression, mRNA decay and probably in a pathway involved in stress response and maintenance of cell wall integrity. With syntenin SDCBP, functions as a regulator of TP53/p53 and TP53/p53-dependent apoptosis. Regulates also TNF- alpha-mediated apoptosis. Mediates effects of polyamines on neuronal process extension and survival. May play an important role in brain development and function, and in skeletal muscle stem cell differentiation. Also described as a cellular cofactor of human T-cell leukemia virus type I (HTLV-1) Rex protein and of human immunodeficiency virus type 1 (HIV-1) Rev protein, essential for mRNA export of retroviral transcripts